Pathway: thiamine diphosphate biosynthesis
Organism: Pyrobaculum calidifontis (strain DSM 21063 / JCM 11548 / VA1)

Class: Cofactor biosynthesis

Member: Thiamine thiazole synthase, gene thi4 (Pcal_1555), UniProt A3MWF6, EC 2.4.2.59
  hydrogen sulfide + glycine + NAD(+) = ADP-5-ethyl-4-methylthiazole-2-carboxylate + nicotinamide + 3 H2O + H(+) [RHEA:55704]
  Cofactors: Fe(2+)
  Function: Involved in the biosynthesis of the thiazole moiety of thiamine. Catalyzes the conversion of NAD and glycine to adenosine diphosphate 5-(2-hydroxyethyl)-4-methylthiazole-2-carboxylate (ADT), an adenylated thiazole intermediate, using free sulfide as a source of sulfur.
  Evidence for the pathway: by sequence model

Sub-pathway: thiamine diphosphate from thiamine phosphate
Step 1 of 1: Thiamine-monophosphate kinase, gene thiL (Pcal_0657), UniProt A3MTW6, EC 2.7.4.16
  thiamine phosphate + ATP = thiamine diphosphate + ADP [RHEA:15913] PMID:26639844
  Regulation: Is inhibited by AMP; the mode of AMP inhibition is uncompetitive for both TMP and ATP.
  Evidence for the pathway: experimental (PMID:26639844)
